Drug group: Iodine
KEGG drug group DG00425

## Members
D00108  Iodine (JP18/USP)  <JP>
D04470  Dilute iodine tincture (JP18)  <JP>
D04723  Iodine tincture (JP18)  <JP>

## Comment
ATC code: D08AG03
